Cyantraniliprole: biotransformation pathway (enviPath, Eawag-Soil (single-step))

The overall route of degradation of cyantraniliprole was derived from a combination of aerobic soil degradation and anaerobic soil degradation as well as photolysis in moist soil, described in detail in Part A. The degradation process is complex and proceeds along at least two major pathways in dark soil and via a combination of aerobic soil degradation as well as photodegradation in moist soil. The degradation pathways will be referred to as the IN-J9Z38 pathway, IN-JCZ38 pathway, and the photodegradation pathway, in this discussion of degradation processes. Degradation of cyantraniliprole in dark aerobic soil proceeded along two pathways, the IN-J9Z38 pathway and the IN-JCZ38 pathway. Formation of IN-J9Z38 is primarily a hydrolysis controlled dehydration-cyclization reaction. IN-J9Z38 degraded in succession to mainly IN-K5A77 and IN-K5A78, both of which involve hydrolytic conversion of the cyano group into an amide and then to the carboxylic acid. Initial formation of IN-JCZ38 also involves a conversion of the cyano group to an amide, and subsequent transformations involve a combination of demethylation of –CONHCH3 as well further hydrolysis of the amide to a carboxylic acid. The metabolites in the IN-JCZ38 pathway can in principle undergo cyclization of the bridging amide group to form the pyrimidine ring at any stage, hence, conversion of IN-JSE76 to IN-K5A78, and conversion of IN-K5A79 to IN-PLT97 was not only feasible, but was actually observed. Some of these conversions were established via transformations observed when the individual metabolites were investigated in metabolite dosed soil degradation studies. Minor metabolites, IN-K7H19, INM2G98, and IN-DBC80 were also identified, although they were not present in amounts exceeding 5% of the applied amounts in any system, with the exception of the IN-M2G98 metabolite which was observed as a major metabolite in the INK5A79 dosed study. There were numerous additional metabolites, but none of them exceeded 1 to 2% of the total residue and were not identifiable. Formation of CO2 from both radiolabels indicated that the parent compound can be mineralized. Characterization of non-extractable residue also showed significant portion of the material associated with humic and fulvic acid fractions, which infers that small molecules formed may become a part of soil organic matter.

Transformation steps:
1. CC1=C(C(=CC(=C1)C#N)C(=O)NC)NC(=O)C2=CC(=NN2C3=NC=CC=C3Cl)Br => CC1=C(C(=CC(=C1)C#N)C(=O)NC)/N=C\2/C3=CC(=NN3C4=NC=CC=C4O2)Br
2. CC1=C(C(=CC(=C1)C#N)C(=O)NC)NC(=O)C2=CC(=NN2C3=NC=CC=C3Cl)Br => CC1=C(C(=CC(=C1)C(=O)N)C(=O)NC)NC(=O)C2=CC(=NN2C3=NC=CC=C3Cl)Br
3. CC1=C(C(=CC(=C1)C#N)C(=O)NC)NC(=O)C2=CC(=NN2C3=NC=CC=C3Cl)Br => CC1=CC(=CC2=C1N=C(C3=CC(=NN3C4=NC=CC=C4Cl)Br)N(C)C2=O)C#N
4. CC1=C(C(=CC(=C1)C#N)C(=O)NC)/N=C\2/C3=CC(=NN3C4=NC=CC=C4O2)Br => IN-NXX70 (CC1=CC(=CC2=C1N=C(C3=CC(=NN3C4=NC=CC=C4O)Br)N(C)C2=O)C#N)
5. CC1=C(C(=CC(=C1)C#N)C(=O)NC)/N=C\2/C3=CC(=NN3C4=NC=CC=C4O2)Br => IN-QKV35 (CC1=C(C(=CC(=C1)C#N)C(=O)NC)NC(=O)C2=CC(=NN2C3=NC=CC=C3O)Br)
6. CC1=C(C(=CC(=C1)C(=O)N)C(=O)NC)NC(=O)C2=CC(=NN2C3=NC=CC=C3Cl)Br => CC1=C(C(=CC(=C1)C(=O)O)C(=O)NC)NC(=O)C2=CC(=NN2C3=NC=CC=C3Cl)Br
7. CC1=C(C(=CC(=C1)C(=O)N)C(=O)NC)NC(=O)C2=CC(=NN2C3=NC=CC=C3Cl)Br => IN-K7H19 (CC1=C(C(=CC(=C1)C(=O)N)C(=O)N)NC(=O)C2=CC(=NN2C3=NC=CC=C3Cl)Br)
8. CC1=CC(=CC2=C1N=C(C3=CC(=NN3C4=NC=CC=C4Cl)Br)N(C)C2=O)C#N => CC1=CC(=CC2=C1N=C(C3=CC(=NN3C4=NC=CC=C4Cl)Br)N(C)C2=O)C(=O)N
9. CC1=CC(=CC2=C1N=C(C3=CC(=NN3C4=NC=CC=C4Cl)Br)N(C)C2=O)C#N => IN-RNU71 (CC1=C(C(=CC(=C1)C#N)C(=O)NC)N2C3=CC=CN=C3N4C(CC(=N4)Br)C2=O)
10. IN-NXX70 (CC1=CC(=CC2=C1N=C(C3=CC(=NN3C4=NC=CC=C4O)Br)N(C)C2=O)C#N) => CC1=CC(=CC2=C1N=C(C3=CC(=NN3)Br)N(C)C2=O)C#N
11. IN-QKV35 (CC1=C(C(=CC(=C1)C#N)C(=O)NC)NC(=O)C2=CC(=NN2C3=NC=CC=C3O)Br) => IN-NXX70 (CC1=CC(=CC2=C1N=C(C3=CC(=NN3C4=NC=CC=C4O)Br)N(C)C2=O)C#N)
12. CC1=C(C(=CC(=C1)C(=O)O)C(=O)NC)NC(=O)C2=CC(=NN2C3=NC=CC=C3Cl)Br => CC1=CC(=CC2=C1N=C(C3=CC(=NN3C4=NC=CC=C4Cl)Br)N(C)C2=O)C(=O)O
13. CC1=C(C(=CC(=C1)C(=O)O)C(=O)NC)NC(=O)C2=CC(=NN2C3=NC=CC=C3Cl)Br => CC1=C(C(=CC(=C1)C(=O)O)C(=O)N)NC(=O)C2=CC(=NN2C3=NC=CC=C3Cl)Br
14. IN-K7H19 (CC1=C(C(=CC(=C1)C(=O)N)C(=O)N)NC(=O)C2=CC(=NN2C3=NC=CC=C3Cl)Br) => CC1=C(C(=CC(=C1)C(=O)O)C(=O)N)NC(=O)C2=CC(=NN2C3=NC=CC=C3Cl)Br
15. CC1=CC(=CC2=C1N=C(C3=CC(=NN3C4=NC=CC=C4Cl)Br)N(C)C2=O)C(=O)N => CC1=CC(=CC2=C1N=C(C3=CC(=NN3C4=NC=CC=C4Cl)Br)N(C)C2=O)C(=O)O
16. IN-RNU71 (CC1=C(C(=CC(=C1)C#N)C(=O)NC)N2C3=CC=CN=C3N4C(CC(=N4)Br)C2=O) => IN-NXX70 (CC1=CC(=CC2=C1N=C(C3=CC(=NN3C4=NC=CC=C4O)Br)N(C)C2=O)C#N)
17. CC1=CC(=CC2=C1N=C(C3=CC(=NN3C4=NC=CC=C4Cl)Br)N(C)C2=O)C(=O)O => IN-PLT97 (CC1=CC(=CC2=C1N=C(C3=CC(=NN3C4=NC=CC=C4Cl)Br)NC2=O)C(=O)O)
18. CC1=C(C(=CC(=C1)C(=O)O)C(=O)N)NC(=O)C2=CC(=NN2C3=NC=CC=C3Cl)Br => IN-PLT97 (CC1=CC(=CC2=C1N=C(C3=CC(=NN3C4=NC=CC=C4Cl)Br)NC2=O)C(=O)O)
19. CC1=C(C(=CC(=C1)C(=O)O)C(=O)N)NC(=O)C2=CC(=NN2C3=NC=CC=C3Cl)Br => C1=CN=C(C(=C1)Cl)N2C(=CC(=N2)Br)C(=O)N
20. C1=CN=C(C(=C1)Cl)N2C(=CC(=N2)Br)C(=O)N => C1=CN=C(C(=C1)Cl)N2C(=CC(=N2)Br)C(=O)O